Organisms with evidence: Aeromonas caviae, Arabidopsis thaliana col, Campylobacter jejuni jejuni 81116, Pseudomonas aeruginosa
Source: MetaCyc

Reactions in order:
1. L-arginine + H+ => agmatine + CO2 (EC 4.1.1.19)
   enzyme: arginine decarboxylase [Pisum sativum], encoded by ADC (Q43075)
   enzyme: arginine decarboxylase [Pseudomonas aeruginosa], encoded by speA (PA4839)
   enzyme: arginine decarboxylase [Avena sativa], encoded by SPE1 (P22220)
   enzyme: arginine decarboxylase [Brassica juncea], encoded by MADC3 (Q9M617), MADC2 (Q9M618)
   enzyme: arginine decarboxylase, gene not recorded; cofactors: pyridoxal 5'-phosphate
   enzyme: arginine decarboxylase, degradative [Escherichia coli], encoded by adiA (b4117); cofactors: pyridoxal 5'-phosphate; inhibited by spermidine (competitive), a guanido compound (competitive), L-ornithine (competitive), L-lysine (competitive), a ureido compound (competitive); located in cytosol
   enzyme: arginine decarboxylase [Solanum lycopersicum], encoded by ADC (P49726)
   enzyme: pyruvoyl-dependent arginine decarboxylase, gene not recorded (protein arginine decarboxylase proenzyme cleavage product α subunit + arginine decarboxylase proenzyme cleavage product β subunit)
   enzyme: arginine decarboxylase, biosynthetic [Escherichia coli], encoded by speA (b2938); cofactors: pyridoxal 5'-phosphate, Mg2+; inhibited by α-difluoromethylarginine, (E)-α-monofluoromethyldehydroarginine, spermidine, α-monofluoromethylarginine, α-ethynylagmatine, α-monofluoromethylagmatine, α-allenylagmatine, putrescine (competitive); located in periplasm (sensu Gram-negative Bacteria)
   enzyme: arginine decarboxylase [Campylobacter jejuni], encoded by speA (A5KI48); cofactors: pyridoxal 5'-phosphate
   enzyme: arginine decarboxylase [Homo sapiens], encoded by ADC (Q96A70)
   enzyme: arginine decarboxylase [Bacillus subtilis], encoded by speA; located in cytosol
   enzyme: arginine decarboxylase [Thermococcus kodakarensis], encoded by pdaD
2. H2O + agmatine => ammonium + N-carbamoylputrescine (EC 3.5.3.12)
   enzyme: agmatine deaminase [Campylobacter jejuni], encoded by C8J_0892 (A0A1J6PEY0)
   enzyme: agmatine iminohydrolase [Arabidopsis thaliana], encoded by At5g08170
   enzyme: agmatine deiminase [Pseudomonas aeruginosa], encoded by aguA (PA0292); inhibited by p-chloromercuribenzoate, Hg2+, iodoacetamide
3. 2 H+ + N-carbamoylputrescine + H2O => putrescine + CO2 + ammonium (EC 3.5.1.53)
   enzyme: N-carbamoylputrescine amidohydrolase [Pseudomonas aeruginosa], encoded by aguB (Q9I6J8); inhibited by p-chloromercuribenzoate, iodoacetamide, Hg2+
   enzyme: N-carbamoylputrescine amidohydrolase [Campylobacter jejuni], encoded by C8J_0890 (A0A1J6PBK3)
   enzyme: N-carbamolyputrescine amidohydrolase [Arabidopsis thaliana], encoded by At2g27450

Genes (13): ADC, speA, SPE1, MADC3, adiA, MADC2, pdaD, C8J_0892, At5g08170, aguA, aguB, C8J_0890, At2g27450

Pathway name: putrescine biosynthesis II

Identifier: PWY-43
Pathway class: Putrescine Biosynthesis
Part of: superpathway of polyamine biosynthesis II
Linked pathways: putrescine -> spermidine biosynthesis I
Expected taxonomic range: Viridiplantae; Bacillota; Pseudomonadota
References: PMID 4873311, 3534538, 1409623, 11537482, 2185470, 6768836, 11804860, 11673419, 12634339, 3157043, 14738999

Summary:
General Backround

The polyamines (the most common of which are putrescine, spermidine, and spermine) are a group of positively charged organic polycations that are involved in many biological processes, including binding to nucleic acids, stabilizing membranes, and stimulating several enzymes [PMID 3157043, 4873311, 1409623, 2185470]. While it is clear that polyamines are essential for normal cell growth, we still do not fully understand their specific molecular functions in vivo [PMID 3157043]. putrescine and spermidine are found in all life forms, and spermine is found mostly in eukaryotes.

putrescine can be formed either directly from L-ornithine by ornithine decarboxylase (ODC) (see putrescine biosynthesis III) or indirectly from L-arginine by arginine decarboxylase (ADC) (see putrescine biosynthesis I and putrescine biosynthesis II). While the ODC pathway was considered the only mammalian pathway for polyamine biosynthesis, recently the presence of the ADC pathway in mammals has been demonstrated [PMID 11804860, 14738999]. In higher plants the presence of both pathways has been known for some time [PMID 11537482]. In bacteria, both pathways are common, and are often found side by side in the same organism [PMID 3157043].

About This Pathway

There are two flavors of the ADC pathway. In both cases L-arginine is first converted to agmatine by a biosynthetic arginine decarboxylase. However, in enterobacteria and mycobacteria agmatine is converted directly to putrescine by the enzyme agmatinase (see putrescine biosynthesis I), while in higher plants, Pseudomonas spp., Aeromonas spp., and lactic bacteria, agmatine is first hydrolyzed by agmatine deiminase into N-carbamoylputrescine and ammonia, and putrescine is formed by removal of the ureido group from N-carbamoylputrescine by the enzyme N-carbamoylputrescine amidohydrolase.

It should be mentioned that it has been suggested that in Pseudomonas aeruginosa this pathway can operate in a catabolic manner [PMID 6768836, 3534538, 11673419], catalyzing the degradation of L-arginine through putrescine into succinate, supplying the bacteria with carbon and nitrogen (see L-arginine degradation IV (arginine decarboxylase/agmatine deiminase pathway)). Since the main catabolic arginine pathway in these bacteria is the succinyltransferase pathway (see L-arginine degradation II (AST pathway)), there is still some debate whether this is a true arginine degradation pathway. However, it is agreed that the last two steps of the pathway are used for catabolic agmatine degradation [PMID 12634339].
